Monogalactosyldiacylglycerol (1-(9Z,12Z)-octadecadienoyl,2-(7Z,10Z,13Z)-hexadecatrienoyl, 18:2(9Z,12Z)/16:3(7Z,10Z,13Z)) (cpd30381) in ModelSEED biochemistry

Formed in:
- H2O + Digalactosyldiacylglycerol (1-(9Z,12Z)-octadecadienoyl,2-(7Z,10Z,13Z)-hexadecatrienoyl, 18:2(9Z,12Z)/16:3(7Z,10Z,13Z)) <=> Galactose + Monogalactosyldiacylglycerol (1-(9Z,12Z)-octadecadienoyl,2-(7Z,10Z,13Z)-hexadecatrienoyl, 18:2(9Z,12Z)/16:3(7Z,10Z,13Z)) (rxn34908)
- 4 NADPH + O2 + Oxidizedferredoxin + Monogalactosyldiacylglycerol (1-(9Z,12Z)-octadecadienoyl,2-(7Z,10Z)-hexadecadienoyl, 18:2(9Z,12Z)/16:2(7Z,10Z)) <=> 2 H2O + 4 NADP + Reducedferredoxin + Monogalactosyldiacylglycerol (1-(9Z,12Z)-octadecadienoyl,2-(7Z,10Z,13Z)-hexadecatrienoyl, 18:2(9Z,12Z)/16:3(7Z,10Z,13Z)) (rxn34978)
- 4 NADPH + O2 + Oxidizedferredoxin + Monogalactosyldiacylglycerol (1-(9Z)-octadecenoyl,2-(7Z,10Z,13Z)-hexadecatrienoyl, 18:1(9Z)/16:3(7Z,10Z,13Z)) <=> 2 H2O + 4 NADP + Reducedferredoxin + Monogalactosyldiacylglycerol (1-(9Z,12Z)-octadecadienoyl,2-(7Z,10Z,13Z)-hexadecatrienoyl, 18:2(9Z,12Z)/16:3(7Z,10Z,13Z)) (rxn34993)
Consumed in:
- 4 NADPH + O2 + Oxidizedferredoxin + Monogalactosyldiacylglycerol (1-(9Z,12Z)-octadecadienoyl,2-(7Z,10Z,13Z)-hexadecatrienoyl, 18:2(9Z,12Z)/16:3(7Z,10Z,13Z)) <=> 2 H2O + 4 NADP + Reducedferredoxin + Monogalactosyldiacylglycerol (1-(9Z,12Z)-octadecadienoyl,2-(4Z,7Z,10Z,13Z)-hexadecatetraenoyl, 18:2(9Z,12Z)/16:4(4Z,7Z,10Z,13Z)) (rxn34970)
- 4 NADPH + O2 + Oxidizedferredoxin + Monogalactosyldiacylglycerol (1-(9Z,12Z)-octadecadienoyl,2-(7Z,10Z,13Z)-hexadecatrienoyl, 18:2(9Z,12Z)/16:3(7Z,10Z,13Z)) <=> 2 H2O + 4 NADP + Reducedferredoxin + Monogalactosyldiacylglycerol (1-(9Z,12Z,15Z)-octadecatrienoyl,2-(7Z,10Z,13Z)-hexadecatrienoyl, 18:3(9Z,12Z,15Z)/16:3(7Z,10Z,13Z)) (rxn34983)